# transmembrane 6 superfamily
KEGG ortholog K25361
Symbol: TM6SF

Functional classification
- KEGG Orthology (KO) > Not Included in Pathway or Brite > Unclassified: signaling and cellular processes > Signaling proteins

Genes in model organisms
- Homo sapiens (human): TM6SF2, TM6SF1
- Mus musculus (house mouse): Tm6sf1, Tm6sf2
- Rattus norvegicus (rat): Tm6sf1, Tm6sf2
- Danio rerio (zebrafish): tm6sf2b

Cross-references
- TC: 8.A.93.2

References
- Carim-Todd L et al. Cloning of the novel gene TM6SF1 reveals conservation of clusters of paralogous genes between human chromosomes 15q24-->q26 and 19p13.3-->p12. Cytogenet Cell Genet 90:255-60 (2000) PMID:11124529
